ROR2 (receptor tyrosine kinase-like orphan receptor 2)
Signalling relations curated in SPIKE. Organism: Homo sapiens.

Member of: RTKs (family)
Upstream: ATM regulates (effect not stated) ROR2 by phosphorylation [Matsuoka 2007, PMID 17525332]
Upstream: WNT5A activates (+) ROR2 by physical interaction [Witte 2010, PMID 20215527]
Interacts with: DVL [PMID 20215527, 21285348]; FLNA [PMID 20359892]; WNT5A [PMID 12839624, 21069266]; FZD5 [PMID 12839624]; MAGED1 (IP) [PMID 12754255, 16713569]; FZD2 [PMID 12839624]